Pathway figure: Synthesis pathway of hydroxycinnamic acids in plants (Castelluccio i wsp., 1995)
Paper: 2-Methoxyestradiol and Its Combination with a Natural Compound, Ferulic Acid, Induces Melanoma Cell Death via Downregulation of Hsp60 and Hsp90. Anna Kamm, et al. J Oncol. 2019;2019:9293416. PMC7012217, F1

Caption: The synthesis pathway of hydroxycinnamic acids in plants (Castelluccio i wsp., 1995).
